One subsystem of iCBG21FR (BioModels MODEL2102050001), a genome-scale metabolic model of Corynebacterium glutamicum ATCC 13032: 2 reactions and 3 genes.

reaction | equation | compartment | EC | gene rule | PMID
Alcohol dehydrogenase  reverse rxn  acetaldehyde   ethanol | NADH + Acetaldehyde + H+ → NAD+ + Ethanol | cytosol | 1.1.1.1, 1.1.1.71 | lcl_NC_006958_1_prot_WP_011014164_1_1124 or lcl_NC_006958_1_prot_WP_011015397_1_2680 | -
Alcohol dehydrogenase (ethanol) | Ethanol + NAD+ ⇌ NADH + H+ + Acetaldehyde | cytosol | 1.1.1.1, 1.1.1.71 | lcl_NC_006958_1_prot_WP_011014164_1_1124 or lcl_NC_006958_1_prot_WP_011015397_1_2680 or lcl_NC_006958_1_prot_WP_011015597_1_2920 | -

Subsystem: G cgb00626